Organism: Brucella anthropi (strain ATCC 49188 / DSM 6882 / CCUG 24695 / JCM 21032 / LMG 3331 / NBRC 15819 / NCTC 12168 / Alc 37) (Ochrobactrum anthropi)

Sub-pathway: pyridoxal 5'-phosphate from pyridoxamine 5'-phosphate
Step 1 of 1: Pyridoxine/pyridoxamine 5'-phosphate oxidase, gene pdxH (Oant_0531), UniProt A6WWA8, EC 1.4.3.5
  pyridoxamine 5'-phosphate + O2 + H2O = pyridoxal 5'-phosphate + H2O2 + NH4(+) [RHEA:15817]
  pyridoxine 5'-phosphate + O2 = pyridoxal 5'-phosphate + H2O2 [RHEA:15149]
  Cofactors: FMN
  Function: Catalyzes the oxidation of either pyridoxine 5'-phosphate (PNP) or pyridoxamine 5'-phosphate (PMP) into pyridoxal 5'-phosphate (PLP).
  Evidence for the pathway: by sequence model

Sub-pathway: pyridoxal 5'-phosphate from pyridoxine 5'-phosphate
Step 1 of 1: Pyridoxine/pyridoxamine 5'-phosphate oxidase, gene pdxH (Oant_0531), UniProt A6WWA8, EC 1.4.3.5
  pyridoxamine 5'-phosphate + O2 + H2O = pyridoxal 5'-phosphate + H2O2 + NH4(+) [RHEA:15817]
  pyridoxine 5'-phosphate + O2 = pyridoxal 5'-phosphate + H2O2 [RHEA:15149]
  Cofactors: FMN
  Evidence for the pathway: by sequence model

Pathway: pyridoxal 5'-phosphate salvage (cofactor metabolism) in Brucella anthropi (strain ATCC 49188 / DSM 6882 / CCUG 24695 / JCM 21032 / LMG 3331 / NBRC 15819 / NCTC 12168 / Alc 37) (Ochrobactrum anthropi).
